il6 (ZFIN:ZDB-GENE-120509-1)
Organism: Danio rerio
Type: Gene Ontology causal activity model

Annotated activities:
- il6 acts causally upstream of or within hematopoietic stem cell differentiation [PMID 27751871]